HCP5 (Homo sapiens): relations recorded in Comparative Toxicogenomics Database
This database curates links between chemicals and genes. Its gene-to-gene pairs are inferred by rule, often only because both genes are linked to the same chemical, so the cited papers may not show a direct effect.

HCP5 has its expression controlled by NOG [PMID 27188386].
HCP5 is affected by 17beta-estradiol [PMID 21185374]; 2,3,7,8-tetrachlorodibenzodioxine [PMID 20106945]; 5-aza-2'-deoxycytidine [PMID 23300844]; Arsenic [PMID 32525701]; CH-223191 [PMID 28655636]; Lactic Acid [PMID 30851411]; N,N-diethyl-m-toluamide [PMID 28991164]; acetylsalicylic acid [PMID 15928584]; aflatoxin B1 [PMID 20106945, 27153756]; all-trans-retinoic acid [PMID 33167477]; aristolochic acid A [PMID 33212167]; benzo[a]pyrene [PMID 20106945, 27901495]; bisphenol A [PMID 31601247]; butan-1-ol [PMID 29432896]; cisplatin [PMID 23300844]; cyclosporin A [PMID 20106945, 27989131]; dorsomorphin [PMID 27188386]; doxorubicin [PMID 29803840]; entinostat [PMID 26272509, 27188386]; fipronil [PMID 28991164]; fulvestrant [PMID 31601247]; methylarsonous acid [PMID 22108045]; methylmercury chloride [PMID 28001369]; paracetamol [PMID 22230336]; phenobarbital [PMID 19159669].
HCP5 is affected by phenylmercury acetate [PMID 26272509, 27188386]; potassium chromate [PMID 22714537]; silicon dioxide [PMID 25351596]; sodium arsenite [PMID 24516582, 34032870]; valproic acid [PMID 24935251, 25979313, 28001369].